Fat1 (MGI:MGI:109168)
Organism: Mus musculus
Type: Gene Ontology causal activity model

Annotated activities:
- Fat1 acts causally upstream of or within actin filament organization [PMID 15148305]
- Fat1 acts causally upstream of or within cell-cell adhesion [PMID 15148305]
- Fat1 acts causally upstream of or within establishment or maintenance of cell polarity [PMID 15148305]
- Fat1 has protein binding; input Enah [PMID 15148305]
Other statements:
- Fat1 (located in cell junction) [PMID 15148305]
- Fat1 (located in filopodium) [PMID 15148305]
- Fat1 (located in lamellipodium) [PMID 15148305]